beta-D-galactosyl-[1->3]-N-acetyl-beta-D-glucosaminyl-[1->3]-alpha-D-galactosyl-[1->3]-N-acetyl-D-galactosamine (cpd31848) in ModelSEED biochemistry

formula C83H136N2O27P2, charge -2, mass 748.688; SMILES CC(=O)N[C@H]1[C@@H](OP(=O)([O-])OP(=O)([O-])OC/C=C(/C)CC/C=C(/C)CC/C=C(/C)CC/C=C(/C)CC/C=C(/C)CC/C=C(/C)CC/C=C(/C)CC/C=C(/C)CC/C=C(\C)CC/C=C(\C)CCC=C(C)C)O[C@H](CO)[C@H](O)[C@@H]1O[C@H]1O[C@H](CO)[C@H](O)[C@H](O[C@@H]2O[C@H](CO)[C@@H](O)[C@H](O[C@@H]3O[C@H](CO)[C@H](O)[C@H](O)[C@H]3O)[C@H]2NC(C)=O)[C@H]1O; InChIKey SCFVSUDUNSGQKA-XMNZDZCHSA-L

Synonyms: beta-D-Gal-(1->3)-beta-D-GlcNAc-(1->3)-alpha-D-Gal-(1->3)-GalNAc-PP-Und; beta-D-galactosyl-[1->3]-N-acetyl-beta-D-glucosaminyl-[1->3]-alpha-D-galactosyl-[1->3]-N-acetyl-alpha-D-galactosamine-diphospho-ditrans,octacis-undecaprenol

MetaCyc CPD-18919

Formed in:
- GDP + alpha-L-colitosyl-[1->2]-beta-D-galactosyl-[1->3]-N-acetyl-beta-D-glucosaminyl-[1->3]-alpha-D-galactosyl-[1->3]-N-acetyl-D-galactosamine => GDP-L-colitose + beta-D-galactosyl-[1->3]-N-acetyl-beta-D-glucosaminyl-[1->3]-alpha-D-galactosyl-[1->3]-N-acetyl-D-galactosamine (rxn41117, EC 2.4.1.341)
- UDP-D-galactopyranose + beta-D-GlcNAc-(1->3)-alpha-D-Gal-(1->3)-GalNAc-PP-Und <=> UDP + H+ + beta-D-galactosyl-[1->3]-N-acetyl-beta-D-glucosaminyl-[1->3]-alpha-D-galactosyl-[1->3]-N-acetyl-D-galactosamine (rxn57965)
Consumed in:
- GDP-L-colitose + beta-D-galactosyl-[1->3]-N-acetyl-beta-D-glucosaminyl-[1->3]-alpha-D-galactosyl-[1->3]-N-acetyl-D-galactosamine <=> GDP + H+ + alpha-L-Col-(1->2)-beta-D-Gal-(1->3)-beta-D-GlcNAc-(1->3)-alpha-D-Gal-(1->3)-GalNAc-PP-Und (rxn59103)